Equation: sphinganine + NADP(+) = 3-oxosphinganine + NADPH + H(+)
Left side:
- sphinganine [sphinganine(1+)]: CHEBI:57817; formula C18H40NO2, charge 1; SMILES CCCCCCCCCCCCCCC[C@@H](O)[C@@H]([NH3+])CO
- NADP(+) [NADP(3−)]: CHEBI:58349; formula C21H25N7O17P3, charge -3; SMILES NC(=O)c1ccc[n+]([C@@H]2O[C@H](COP(=O)([O-])OP(=O)([O-])OC[C@H]3O[C@@H](n4cnc5c(N)ncnc54)[C@H](OP(=O)([O-])[O-])[C@@H]3O)[C@@H](O)[C@H]2O)c1
Right side:
- 3-oxosphinganine [3-dehydrosphinganinium(1+)]: CHEBI:58299; formula C18H38NO2, charge 1; SMILES CCCCCCCCCCCCCCCC(=O)[C@@H]([NH3+])CO
- NADPH [NADPH(4−)]: CHEBI:57783; formula C21H26N7O17P3, charge -4; SMILES NC(=O)C1=CN([C@@H]2O[C@H](COP(=O)([O-])OP(=O)([O-])OC[C@H]3O[C@@H](n4cnc5c(N)ncnc54)[C@H](OP(=O)([O-])[O-])[C@@H]3O)[C@@H](O)[C@H]2O)C=CC1
- H(+) [hydron]: CHEBI:15378; formula H, charge 1; SMILES [H+]
Reaction SMILES (left to right): CCCCCCCCCCCCCCC[C@@H](O)[C@@H]([NH3+])CO.NC(=O)C1=CC=C[N+]([C@@H]2O[C@H](COP(=O)([O-])OP(=O)([O-])OC[C@H]3O[C@@H](N4C=NC5=C4N=CN=C5N)[C@H](OP(=O)([O-])[O-])[C@@H]3O)[C@@H](O)[C@H]2O)=C1>>CCCCCCCCCCCCCCCC(=O)[C@@H]([NH3+])CO.NC(=O)C1=CN([C@@H]2O[C@H](COP(=O)([O-])OP(=O)([O-])OC[C@H]3O[C@@H](N4C=NC5=C4N=CN=C5N)[C@H](OP(=O)([O-])[O-])[C@@H]3O)[C@@H](O)[C@H]2O)C=CC1.[H+]
Status: approved, chemically balanced.

Enzymes curated in Swiss-Prot (21 proteins, 20 organisms):
- Arabidopsis thaliana (Mouse-ear cress): TSC10B (F4JZN6; experimental; PMID:21421810); TSC10A (Q0WRJ2; experimental; PMID:21421810)
- Aspergillus fumigatus (strain ATCC MYA-4609 / CBS 101355 / FGSC A1100 / Af293) (Neosartorya fumigata): ksrA (Q4WSZ0; physiological direction right-to-left; experimental; PMID:16431155)
- Bacteroides thetaiotaomicron (strain ATCC 29148 / DSM 2079 / JCM 5827 / CCUG 10774 / NCTC 10582 / VPI-5482 / E50): kdsr (Q8A945; physiological direction right-to-left; experimental; PMID:35667415)
- Bos taurus (Bovine): KDSR (Q2KIJ5; physiological direction right-to-left; experimental; PMID:17420465)
- Candida albicans (strain SC5314 / ATCC MYA-2876) (Yeast): KSR1 (Q59RQ2; physiological direction right-to-left; experimental; PMID:16431155)
- Homo sapiens (Human): KDSR (Q06136; physiological direction right-to-left; experimental; PMID:15328338, PMID:19141869, PMID:28774589)
- Saccharomyces cerevisiae (strain ATCC 204508 / S288c) (Baker's yeast): TSC10 (P38342; physiological direction right-to-left; experimental; PMID:16431155, PMID:9804843, PMID:35667415)
- Aspergillus nidulans (strain FGSC A4 / ATCC 38163 / CBS 112.46 / NRRL 194 / M139) (Emericella nidulans): tsc10 (Q5BE65; physiological direction right-to-left; by similarity)
- Candida glabrata (strain ATCC 2001 / BCRC 20586 / JCM 3761 / NBRC 0622 / NRRL Y-65 / CBS 138) (Yeast) (Nakaseomyces glabratus): TSC10 (Q6FQ42; physiological direction right-to-left; by similarity)
- Cryptococcus deneoformans (strain B-3501A) (Cryptococcus neoformans var. neoformans serotype D): TSC10 (P0CR37; physiological direction right-to-left; by similarity)
- Cryptococcus deneoformans (strain JEC21 / ATCC MYA-565) (Cryptococcus neoformans var. neoformans serotype D): TSC10 (P0CR36; physiological direction right-to-left; by similarity)
- Danio rerio (Zebrafish) (Brachydanio rerio): kdsr (F1QWW8; physiological direction right-to-left; curator inference; PMID:30467204)
- Debaryomyces hansenii (strain ATCC 36239 / CBS 767 / BCRC 21394 / JCM 1990 / NBRC 0083 / IGC 2968) (Yeast) (Torulaspora hansenii): TSC10 (Q6BQK1; physiological direction right-to-left; by similarity)
- Dictyostelium discoideum (Social amoeba): ksrA-1 (Q556J2; physiological direction right-to-left; by similarity)
- Eremothecium gossypii (strain ATCC 10895 / CBS 109.51 / FGSC 9923 / NRRL Y-1056) (Yeast) (Ashbya gossypii): TSC10 (Q758B6; physiological direction right-to-left; by similarity)
- Kluyveromyces lactis (strain ATCC 8585 / CBS 2359 / DSM 70799 / NBRC 1267 / NRRL Y-1140 / WM37) (Yeast) (Candida sphaerica): TSC10 (Q6CLN0; physiological direction right-to-left; by similarity)
- Mus musculus (Mouse): Kdsr (Q6GV12; physiological direction right-to-left; by similarity)
- Neurospora crassa (strain ATCC 24698 / 74-OR23-1A / CBS 708.71 / DSM 1257 / FGSC 987): gsl-3 (Q7RZR2; physiological direction right-to-left; by similarity)
- Schizosaccharomyces pombe (strain 972 / ATCC 24843) (Fission yeast): SPCC1450.15 (Q9Y7P2; physiological direction right-to-left; by similarity)
- Yarrowia lipolytica (strain CLIB 122 / E 150) (Yeast) (Candida lipolytica): TSC10 (Q6CE86; physiological direction right-to-left; by similarity)

Literature: PMID:15328338, PMID:9804843, PMID:21421810, PMID:4387676, PMID:4386961

Enzyme classification: EC 1.1.1.102, 3-dehydrosphinganine reductase
Gene Ontology function: GO:0047560 3-dehydrosphinganine reductase activity
Cross-references: MetaCyc 3-DEHYDROSPHINGANINE-REDUCTASE-RXN; KEGG R02978; MetaCyc RXN-12642
Rhea entry RHEA:22640.
